A biochemical reaction

## Equation
ATP + L-Alanine + tRNA(Ala) <=> AMP + Diphosphate + L-Alanyl-tRNA

## Compounds
ATP (C00002, C10H16N5O13P3)
Diphosphate (C00013, H4P2O7)
AMP (C00020, C10H14N5O7P)
L-Alanine (C00041, C3H7NO2)
L-Alanyl-tRNA (C00886, C13H22NO11PR2(C5H8O6PR)n)
tRNA(Ala) (C01635)

## Substrate-product pairs
L-Alanyl-tRNA / tRNA(Ala) (RC00055)
L-Alanine / L-Alanyl-tRNA (RC00523)

## Pathways
Aminoacyl-tRNA biosynthesis (map00970)

Name of this reaction: L-alanine:tRNA(Ala) ligase (AMP-forming)
KEGG reaction R03038

## Enzymes
alanine---tRNA ligase (EC 6.1.1.7)

## Orthologs
alanyl-tRNA synthetase (AARS, alaS, K01872): human AARS1, AARS2; budding yeast ALA1; Arabidopsis ALATS, EMB1030; E. coli alaS

## Cross-references
RHEA: 12543
